The Expanding Role of Delta-like 4 Mediated Notch Signaling in Cardiovascular and Metabolic Diseases
The Expanding Role of Delta-like 4 Mediated Notch Signaling in Cardiovascular and Metabolic Diseases. Daiju Fukuda, et al. Circ J. ;77(10):2462-2468. PMC4545641, F1

Interaction of Notch receptors with their ligands triggers a cascade of enzymatic cleavages of the receptor by ADAM family proteinases and the γ-secretase complex, which allow the Notch intracellular domain (NICD) to migrate into the nucleus. In the nucleus, NICD associates with a transcription factor, RBP-Jκ (also known as CSL for CBF1/Su(H)/Lag-1) and activates transcription from the RBP-Jκ DNA binding site.

Automatic matches of the figure's words to Homo sapiens gene names (unchecked): NOTCH2, NOTCH1, NOTCH3, NOTCH4
